UMP biosynthesis via salvage pathway in Verminephrobacter eiseniae (strain EF01-2)

Class: Pyrimidine metabolism

Sub-pathway: UMP from uracil
Step 1 of 1: Uracil phosphoribosyltransferase, gene upp (Veis_4237), UniProt A1WQN5, EC 2.4.2.9
  UMP + diphosphate = 5-phospho-alpha-D-ribose 1-diphosphate + uracil [RHEA:13017]
  Cofactors: Mg(2+)
  Regulation: Allosterically activated by GTP.
  Function: Catalyzes the conversion of uracil and 5-phospho-alpha-D-ribose 1-diphosphate (PRPP) to UMP and diphosphate.
  Evidence for the pathway: by sequence model
